Purine regulon
Clostridium bartlettii DSM 16795, RegPrecise 3

Biological process: Purine metabolism
Effector: Adenine; Guanine
Regulator family: RF00167
Regulog: Purine - Clostridiaceae
Regulator type: RNA regulatory element
Size: 3 genes in 2 operons
Method: comparative genomics reconstruction; positions are relative to the first gene's start codon

Regulated operons:
- guaD. Element: ATATTATAATACAGA... at -140 (score 50.6). Genes: guaD (CLOBAR_02435): Guanine deaminase (EC 3.5.4.3).
- guaB-guaA. Element: AAAAGATAATTAATA... at -357 (score 88.8). Genes: guaB (CLOBAR_00656): Inosine-5'-monophosphate dehydrogenase (EC 1.1.1.205); guaA (CLOBAR_00655): GMP synthase [glutamine-hydrolyzing] (EC 6.3.5.2).
